Reaction: (5S,15S)-dihydroxy-(6E,8Z,11Z,13E)-eicosatetraenoate [side 1] = (5S,15S)-dihydroxy-(6E,8Z,11Z,13E)-eicosatetraenoate [side 2]
Mass and charge balanced. Transport between compartments.

The same reaction in each source database:
- BiGG: 5,15-DiHETE [model boundary] = 5,15-DiHETE [extracellular]

Names: Exchange of 5,15-Dihydroxyeicosatetraenoic Acid

Source identifiers: BiGG EX_CE7096_e
MetaNetX MNXR156454
